RBM5: pathway-derived functional interactions
Reactome functional interaction network. Organism: Homo sapiens.

- RBM5 acts on [catalysis, same complex, shared input] PQBP1, RNPS1, WBP11.
- RBM5 acts on [catalysis, shared input] ACIN1, BUD13, MFAP1, PNN, PRPF38A, RBMX2, SAP18, SNIP1, UBL5, WBP4, ZMAT2.
- RBM5 is acted on by [catalysis, same complex, shared input] DDX5, DHX9, FUS, GTF2F1, GTF2F2, HNRNPA1, HNRNPA2B1, HNRNPA3, HNRNPC, HNRNPD, HNRNPF, HNRNPH1, HNRNPH2, HNRNPK, HNRNPL, HNRNPM, HNRNPR, HNRNPU, HTATSF1, NCBP1, NCBP2, PCBP1, PCBP2, POLR2A, POLR2B, POLR2C, POLR2D, POLR2E, POLR2F, POLR2G, POLR2H, POLR2I, POLR2J, POLR2K, POLR2L, PRPF40A, PTBP1, RBM10, RBM25, RBM39, RBMX, SNRNP70, SNRPA, SNRPB, SNRPC, SNRPD1, SNRPD2, SNRPD3, SNRPE, SNRPF, SNRPG, SRRM2, SRRT, SRSF1, SRSF10, SRSF11, SRSF12, SRSF2, SRSF3, SRSF4, SRSF5, SRSF6, SRSF7, SRSF8, SRSF9, SUGP1, TRA2B, U2AF1, U2AF1L4, U2AF2, YBX1.
- RBM5 is acted on by [catalysis, shared input] LUC7L3, RBM7, SF1.
- RBM5 is functionally linked, without direction, to [same complex, shared input] ALYREF, CCAR1, CDC40, CHERP, DDX23, DDX39B, DDX42, DDX46, DHX15, DNAJC8, EFTUD2, IK, LSM2, LSM3, LSM4, LSM5, LSM6, LSM7, LSM8, MTREX, PHF5A, PPIH, PPP1R8, PRP4K, PRPF3, PRPF31, PRPF4, PRPF6, PRPF8, PUF60, RBM17, RBM42, SART1, SF3A1, SF3A2, SF3A3, SF3B1, SF3B2, SF3B3, SF3B4, SF3B5, SF3B6, SMNDC1, SMU1, SNRNP200, SNRNP27, SNRNP40, SNRPA1, SNRPB2, SNRPN, SNU13, SRRM1, TCERG1, TXNL4A, U2SURP, USP39.
- RBM5 is functionally linked, without direction, to [same complex] AQR, BCAS2, BUD31, CD2BP2, CDC5L, CLP1, CPSF1, CPSF2, CPSF3, CPSF4, CPSF6, CPSF7, CRNKL1, CSTF1, CSTF2, CSTF2T, CSTF3, CTNNBL1, CWC15, CWC22, CWC25, CWC27, DHX16, DHX38, EIF4A3, ELAVL1, ELAVL2, FIP1L1, GPKOW, HNRNPA0, HNRNPUL1, HSPA8, ISY1, NUDT21, PABPN1, PAPOLA, PCF11, PLRG1, PPIE, PPIL1, PRCC, PRPF19, RBM22, SNW1, SYMPK, WDR33, XAB2.